A KEGG ortholog group

[Pathways]
RNA degradation (map03018)

[Functional classification]
KEGG Orthology (KO) > Brite Hierarchies > Protein families: genetic information processing > Messenger RNA biogenesis
Messenger RNA biogenesis > Eukaryotic type > mRNA degradation factors > 3'-5' decay > Exosome cofactors

The ortholog described above: exosome complex exonuclease RRP6
KEGG ortholog K12591
Symbol: RRP6, EXOSC10
EC: 3.1.13.-

[Genes in model organisms]
Homo sapiens (human): EXOSC10
Mus musculus (house mouse): Exosc10
Drosophila melanogaster (fruit fly): Rrp6
Caenorhabditis elegans (nematode): crn-3
Saccharomyces cerevisiae (budding yeast): RRP6
Arabidopsis thaliana (thale cress): AT1G54440, AT5G35910
Rattus norvegicus (rat): Exosc10
Danio rerio (zebrafish): exosc10
Schizosaccharomyces pombe (fission yeast): rrp6
Oryza sativa japonica (Japanese rice): 4331677, 9270208

[References]
Lejeune F et al. Nonsense-mediated mRNA decay in mammalian cells involves decapping, deadenylating, and exonucleolytic activities. Mol Cell 12:675-87 (2003) doi:10.1016/S1097-2765(03)00349-6
Briggs MW et al. Rrp6p, the yeast homologue of the human PM-Scl 100-kDa autoantigen, is essential for efficient 5.8 S rRNA 3' end formation. J Biol Chem 273:13255-63 (1998) PMID:9582370
